bathophenanthroline
Rattus norvegicus, Comparative Toxicogenomics Database, MeSH C006686

Effects on cell and tissue processes:
- bathophenanthroline results in decreased membrane lipid catabolic process, in Brain (PMID 9644725)
